dual specificity phosphatase 12
KEGG ortholog K14819
Symbol: DUSP12, YVH1
EC: 3.1.3.16, 3.1.3.48

Functional classification
- KEGG Orthology (KO) > Brite Hierarchies > Protein families: metabolism > Protein phosphatases and associated proteins
- KEGG Orthology (KO) > Brite Hierarchies > Protein families: genetic information processing > Ribosome biogenesis
- Enzymes > 3. Hydrolases > 3.1  Acting on ester bonds > 3.1.3  Phosphoric-monoester hydrolases > 3.1.3.16  protein-serine/threonine phosphatase
- Enzymes > 3. Hydrolases > 3.1  Acting on ester bonds > 3.1.3  Phosphoric-monoester hydrolases > 3.1.3.48  protein-tyrosine-phosphatase
- Protein phosphatases and associated proteins > Protein tyrosine phosphatases (PTPs) > Class I PTPs (Dual specificity phosphatases) > Atypical DSPs
- Ribosome biogenesis > Eukaryotic type > Pre-60S particles > Export and cytoplasmic maturation factors

Genes in model organisms
- Homo sapiens (human): DUSP12
- Mus musculus (house mouse): Dusp12
- Drosophila melanogaster (fruit fly): MKP-4
- Caenorhabditis elegans (nematode): C24F3.2
- Saccharomyces cerevisiae (budding yeast): YVH1
- Arabidopsis thaliana (thale cress): AT4G18593
- Rattus norvegicus (rat): Dusp12
- Danio rerio (zebrafish): dusp12
- Schizosaccharomyces pombe (fission yeast): SPOM_SPBC17A3.06
- Oryza sativa japonica (Japanese rice): 4328898, 4349715, 4351431

Cross-references
- GO: 0008138 0004725

References
- Lo KY et al. Ribosome stalk assembly requires the dual-specificity phosphatase Yvh1 for the exchange of Mrt4 with P0. J Cell Biol 186:849-62 (2009) doi:10.1083/jcb.200904110
- Munoz-Alonso MJ et al. A novel cytosolic dual specificity phosphatase, interacting with glucokinase, increases glucose phosphorylation rate. J Biol Chem 275:32406-12 (2000) doi:10.1074/jbc.M000841200
